MIBiG BGC0000735: capsular polysaccharide

Organism: Pasteurella multocida (NCBI taxon 747)
Biosynthetic class: saccharide
Locus: AF169324.1
Annotation: completeness unknown, quality questionable.

Compounds
capsular polysaccharide

Genes, in cluster order
cexA (AAF67272.1; 218 aa, - strand): CexA. predicted role: transport
cexB (AAF67273.1; 265 aa, - strand): CexB
cexC (AAF67274.1; 370 aa, - strand): CexC
cexD (AAF67275.1; 393 aa, - strand): CexD. predicted role: transport; domains Poly_export
lipA (AAF67276.1; 682 aa, - strand): LipA. predicted role: biosynthetic, additional; domains Capsule_synth
bcbI (AAF67271.1; 326 aa, - strand): BcbI
bcbH (AAF67270.1; 721 aa, - strand): BcbH
bcbG (AAF67269.1; 521 aa, - strand): BcbG. predicted role: biosynthetic, additional; domains APH
bcbF (AAF67268.1; 124 aa, - strand): BcbF
bcbE (AAF67267.1; 236 aa, - strand): BcbE
bcbD (AAF67266.1; 475 aa, - strand): BcbD
bcbC (AAF67265.1; 1033 aa, - strand): BcbC. predicted role: biosynthetic, additional; domains Glycos_transf_2
bcbB (AAF67264.1; 422 aa, - strand): BcbB. predicted role: biosynthetic, additional
bcbA (AAF67263.1; 374 aa, - strand): BcbA. predicted role: biosynthetic, additional; domains Epimerase_2
lipB (AAF67277.1; 405 aa, + strand): LipB. predicted role: biosynthetic, additional; domains Capsule_synth

References: PMID 10699509